Type: protein
Organism: Homo sapiens

Curated causal relations that act on it:
- KLHL12 (Kelch-like protein 12) up-regulates the activity of [this protein] by binding.
  Evidence (PMID 32433973; Homo sapiens, HEK-293 cell): Lunapark Is Ubiquitylated by the CRL3KLHL12 Ubiquitin Ligase Complex. Taken together, these results demonstrate that Lunapark is ubiquitylated by the CRL3KLHL12 ubiquitin ligase, and the CRL3KLHL12-dependent ubiquitylation of Lunapark does not lead to its proteasomal degradation. Inhibition of Lunapark Ubiquitylation Affects Lysosomal Recruitment of mTORC1
- Cullin 3-RBX1-Skp1 (complex: RBX1, SKP1, CUL3) up-regulates the activity of [this protein] by polyubiquitination.
  Evidence (PMID 32433973; Homo sapiens, HEK-293 cell): Lunapark Is Ubiquitylated by the CRL3KLHL12 Ubiquitin Ligase Complex. Taken together, these results demonstrate that Lunapark is ubiquitylated by the CRL3KLHL12 ubiquitin ligase, and the CRL3KLHL12-dependent ubiquitylation of Lunapark does not lead to its proteasomal degradation. Inhibition of Lunapark Ubiquitylation Affects Lysosomal Recruitment of mTORC3

Regulated entity: LNPK
Identifier: Q9C0E8
Protein name: Endoplasmic reticulum junction formation protein lunapark